AMP biosynthesis via salvage pathway in Fusobacterium nucleatum subsp. nucleatum (strain ATCC 25586 / DSM 15643 / BCRC 10681 / CIP 101130 / JCM 8532 / KCTC 2640 / LMG 13131 / VPI 4355)

Class: Purine metabolism

Sub-pathway: AMP from ADP
Step 1 of 1: Adenylate kinase, gene adk (FN1298), UniProt Q8RE31, EC 2.7.4.3
  AMP + ATP = 2 ADP [RHEA:12973]
  Location: Cytoplasm
  Function: Catalyzes the reversible transfer of the terminal phosphate group between ATP and AMP. Plays an important role in cellular energy homeostasis and in adenine nucleotide metabolism.
  Evidence for the pathway: by sequence model

Sub-pathway: AMP from adenine
Step 1 of 1: Adenine phosphoribosyltransferase, gene apt (FN1483), UniProt Q8RDM9, EC 2.4.2.7
  AMP + diphosphate = 5-phospho-alpha-D-ribose 1-diphosphate + adenine [RHEA:16609]
  Location: Cytoplasm
  Evidence for the pathway: by sequence model
